SLC17A6 (Homo sapiens): relations recorded in Comparative Toxicogenomics Database
This database curates links between chemicals and genes. Its gene-to-gene pairs are inferred by rule, often only because both genes are linked to the same chemical, so the cited papers may not show a direct effect.

SLC17A6 has its expression controlled by BDNF [PMID 33713149]; GDNF [PMID 33713149]; TGFB3 [PMID 33713149].
SLC17A6 is affected by 3',5'-cyclic AMP [PMID 33713149]; L-ascorbic acid [PMID 33713149]; aflatoxin B1 [PMID 27153756]; antimycin A [PMID 33512557]; arsenite(3-) [PMID 23974009]; azoxystrobin [PMID 33512557]; benzo[a]pyrene [PMID 27901495]; cadmium atom [PMID 35301059]; cyclosporin A [PMID 33631201]; cytarabine [PMID 21198554]; deguelin [PMID 33512557]; dexamethasone [PMID 34742744]; entinostat [PMID 27188386]; fenpyroximate [PMID 33512557]; methylmercury chloride [PMID 23203475]; picoxystrobin [PMID 33512557]; pyrimidifen [PMID 33512557]; sodium arsenite [PMID 28589171]; tebufenpyrad [PMID 33512557]; thifluzamide [PMID 33512557]; valproic acid [PMID 17963808, 25979313, 29154799].